Geranylgeranyl diphosphate biosynthesis in Eremothecium gossypii (strain ATCC 10895 / CBS 109.51 / FGSC 9923 / NRRL Y-1056) (Yeast) (Ashbya gossypii)

Class: Isoprenoid biosynthesis

Sub-pathway: geranylgeranyl diphosphate from farnesyl diphosphate and isopentenyl diphosphate
Step 1 of 1: Geranylgeranyl pyrophosphate synthase, gene BTS1 (AEL238C), UniProt Q758K0, EC 2.5.1.-, 2.5.1.1, 2.5.1.29, 2.5.1.10
  isopentenyl diphosphate + dimethylallyl diphosphate = (2E)-geranyl diphosphate + diphosphate [RHEA:22408]
  isopentenyl diphosphate + (2E)-geranyl diphosphate = (2E,6E)-farnesyl diphosphate + diphosphate [RHEA:19361]
  isopentenyl diphosphate + (2E,6E)-farnesyl diphosphate = (2E,6E,10E)-geranylgeranyl diphosphate + diphosphate [RHEA:17653]
  Cofactors: Mg(2+)
  Location: Cytoplasm
